Curated lipid reactions of one Bos taurus enzyme (SwissLipids):

1. 1 H2O + 1 Leukotriene C4 => 1 leukotriene F4 + 1 glycine (RHEA:50741)

This is CPA1 (Carboxypeptidase A1, P00730), Bos taurus.